Graphical representation of molecular and cellular pathways involved in macrophage activation and polarization in response to environmental exposure
The Cell with Many Faces: Lung Macrophage Plasticity and Function in Response to Environmental and Pathogenic Insults. Shubham Dubey, et al. Physiol Rev. 2026 Jul 01;106(3). PMC13134451, F1

(A) Homeostasis: tissue resident alveolar macrophages (TR-AM) in healthy lung interact with alveolar epithelial cells (AEC) (ATI and ATII) via CD200R-CD200 receptors. Secretion of granulocyte–macrophage colony-stimulating factor (GM-CSF) by AEC, transforming growth factor-β (TGF-β) by TR-AM and inhibitory signal via CD200R-CD200 orchestrate the immunosuppressive activity of the macrophages. AM maintain their population by self-renewal capabilities and expressing proliferation markers Mki67 and Top2a. During homeostasis TR-AM, rely on oxidative phosphorylation (OXPHOS) for their metabolic needs. (B) M1 polarization: Environmental toxicants generate reactive oxygen species (ROS) that triggers the release of damage associated molecular patterns (DAMPs) in the extracellular and intracellular environments. DAMPs activate pattern recognition receptors such as TLR (toll like receptors), NLRP3 inflammasome, and cGAS-STING pathways to stimulate macrophages and the release of pro-inflammatory mediators, which recruit neutrophils, and bone marrow derived macrophages to the lungs. Cytokines/chemokines further stimulate macrophages via interleukin and TNF receptors. Infiltrated macrophages also secrete pro-inflammatory mediators, thus establishing a feed forward loop of inflammation. M1 macrophages mainly utilize glycolysis for their energy demands. (C) M2 Polarization: Chronic exposure to environmental toxicants promotes increased levels of IL-13 and IL-4 secreted by T-helper type (Th2). These inhibitory cytokines activate lung macrophages via IL-13R1α and IL-4Rα receptors and skew them towards M2 polarization. M2 macrophages regulate inflammation by enhancing expression of anti-inflammatory molecules including CD200R and TREM2 and secretion of anti-inflammatory cytokines including IL-10 and TGF-β. αvβ6 integrin expressed on inflamed AEC type I cells bind to TGFβR expressed on AM and inhibit inflammation.(145, 676) Chronic M2 activation of macrophages and dysregulated TGF- β signaling causes proliferation and activation of fibroblasts and myofibroblasts, which results in fibrosis. Figure created with a licensed version of Biorender.com

Automatic matches of the figure's words to Homo sapiens gene names (unchecked): CD200, TOP2A, TNF, CGAS, NLRP3, STAT6, TREM2
